Fat digestion and absorption (SBML model, repository biomodels-net/path2models)

Organism: Homo sapiens
Annotated as: KEGG hsa04975, GO:0044241, GO:0030299

Model of “Fat digestion and absorption” in “Homo sapiens (human)”
Fat is an important energy source from food. More than 95% of dietary fat is long-chain triacylglycerols (TAG), the remaining being phospholipids (4.5%) and sterols. In the small intestine lumen, dietary TAG is hydrolyzed to fatty acids (FA) and monoacylglycerols (MAG) by pancreatic lipase. These products are then emulsified with the help of phospholipids (PL) and bile acids (BA) present in bile to form micelles. Free FAs and MAGs are taken up by the enterocyte where they are rapidly resynthesized in endoplasmic reticulum (ER) to form TAG. PLs from the diet as well as bile - mainly LPA - too are absorbed by the enterocyte and are acylated to form phosphatidic acid (PA), which is also converted into TAG. Absorbed cholesterol (CL) is acylated to cholesterol esters (CE). Within the ER, TAG joins CE and apolipoprotein B (ApoB) to form chylomicrons that enter circulation through the lymph.
Original Entry
KGML comment: “Creation date: Jan 31, 2011 12:01:34 +0900 (GMT+09:00)”
KGML version was: 0.71

Compartments: Fat digestion and absorption (size 1)

Species
- Tight junction: symbol qual_Tight_junction; KEGG hsa04530; GO:0005923. Original Kegg Entry Tight junction - Homo sapiens (human)
- Pancreatic secretion: symbol qual_Pancreatic_secretion; KEGG hsa04972; GO:0030157. Original Kegg Entry Pancreatic secretion - Homo sapiens (human)
- ABCG5: symbol qual_ABCG5; KEGG hsa:64240; GeneID 64240; OMIM:605459; Ensembl ENSG00000138075; UniProt Q9H222 ABCG5; hgnc HGNC:13886. Original Kegg Entry Description for “ABCG5, STSL”: ATP-binding cassette, sub-family G (WHITE), member 5
- ABCG8: symbol qual_ABCG8; KEGG hsa:64241; GeneID 64241; OMIM:605460; Ensembl ENSG00000143921; UniProt Q9H221 ABCG8; hgnc HGNC:13887. Original Kegg Entry Description for “ABCG8, GBD4, MGC142217, STSL”: ATP-binding cassette, sub-family G (WHITE), member 8
- NPC1L1: symbol qual_NPC1L1; KEGG hsa:29881; GeneID 29881; OMIM:608010; Ensembl ENSG00000015520; UniProt Q9UHC9 NPC1L1; UniProt Q17RV5 NPC1L1; UniProt D3DVK9 NPC1L1; hgnc HGNC:7898. Original Kegg Entry Description for “NPC1L1, NPC11L1”: NPC1 (Niemann-Pick disease, type C1, gene)-like 1
- CD36: symbol qual_CD36; KEGG hsa:948; GeneID 948; OMIM:173510; Ensembl ENSG00000135218; UniProt P16671 CD36; UniProt A4D1B1; hgnc HGNC:1663. Original Kegg Entry Description for “CD36, BDPLT10, CHDS7, FAT, GP3B, GP4, GPIV, PASIV, SCARB3”: CD36 molecule (thrombospondin receptor)
- Cholesterol: symbol qual_Cholesterol; KEGG C00187; CHEBI:16113. Original Kegg Entry Cholest-5-en-3beta-ol All given names: Cholesterol Cholest-5-en-3beta-ol Formula: C27H46O
- Fatty acid: symbol qual_Fatty_acid; KEGG C00162; CHEBI:35366. Original Kegg Entry Fatty acid Formula: CHO2R
- APOB: symbol qual_APOB; KEGG hsa:338; GeneID 338; OMIM:107730; Ensembl ENSG00000084674; UniProt P04114 APOB; UniProt Q59HB3; UniProt Q7Z7Q0; hgnc HGNC:603. Original Kegg Entry Description for “APOB, FLDB, LDLCQ4”: apolipoprotein B (including Ag(x) antigen)
- PNLIP: symbol qual_PNLIP; KEGG hsa:100137049; KEGG hsa:1056; KEGG hsa:123745; KEGG hsa:26279; KEGG hsa:30814; KEGG hsa:391013; KEGG hsa:50487; KEGG hsa:5319. Original Kegg Entry Description for “PLA2G4B, DKFZp686N12131, FLJ17693, FLJ42498, FLJ53173, HsT16992, cPLA2-beta”: phospholipase A2, group IVB (cytosolic) (EC:3.1.1.4) Description for “CEL, BAL, BSDL, BSSL, CELL, CEase, FAP, FAPP, LIPA, MODY8”: carboxyl ester lipase (bile salt-stimulated lipase) (EC:3.1.1.13 3.1.1.3) Description for “PLA2G4E, FLJ45651, MGC126633, MGC126661”: phospholipase A2, group IVE (EC:3.1.1.4) Description for “PLA2G2D, SPLASH, sPLA2S”: phospholipase A2, group IID (EC:3.1.1.4) Description for “PLA2G2E”: phospholipase A2, group IIE (EC:3.1.1.4) Description for “PLA2G2C”: ph
- Bile salt: symbol qual_Bile_salt; KEGG C01558; CHEBI:3098. Original Kegg Entry Bile acid All given names: Bile salt Bile acid Formula: C24H40O5
- Bile secretion: symbol qual_Bile_secretion; KEGG hsa04976; GO:0032782. Original Kegg Entry Bile secretion - Homo sapiens (human)
- Glyceride: symbol qual_Glyceride; KEGG C01885; CHEBI:17408; CHEBI:35759. Original Kegg Entry 1-Monoacylglycerol All given names: 1-Acylglycerol Glyceride Monoglyceride Monoacylglycerol 1-Monoacylglycerol Formula: C4H7O4R
- Lysophosphatidate: symbol qual_Lysophosphatidate; KEGG C00681; CHEBI:16975. Original Kegg Entry Lysophosphatidic acid All given names: 1-Acyl-sn-glycerol 3-phosphate 2-Lysophosphatidate Lysophosphatidate Lysophosphatidic acid Formula: C4H8O7PR
- AGPAT: symbol qual_AGPAT; KEGG hsa:10554; KEGG hsa:10555; GeneID 10554; GeneID 10555; OMIM:603099; OMIM:603100; Ensembl ENSG00000204310; Ensembl ENSG00000169692. Original Kegg Entry Description for “AGPAT1, 1-AGPAT1, G15, LPAAT-alpha, LPAATA, MGC4007, MGC5423”: 1-acylglycerol-3-phosphate O-acyltransferase 1 (lysophosphatidic acid acyltransferase, alpha) (EC:2.3.1.51) Description for “AGPAT2, 1-AGPAT2, BSCL, BSCL1, LPAAB, LPAAT-beta”: 1-acylglycerol-3-phosphate O-acyltransferase 2 (lysophosphatidic acid acyltransferase, beta) (EC:2.3.1.51)
- MOGAT: symbol qual_MOGAT; KEGG hsa:346606; KEGG hsa:80168; GeneID 346606; GeneID 80168; OMIM:610184; OMIM:610270; Ensembl ENSG00000106384; Ensembl ENSG00000166391. Original Kegg Entry Description for “MOGAT3, DC7, DGAT2L7, MGAT3, MGC119203, MGC119204”: monoacylglycerol O-acyltransferase 3 (EC:2.3.1.20 2.3.1.22) Description for “MOGAT2, DGAT2L5, FLJ22644, MGAT2, MGC119183, MGC119184, MGC119185”: monoacylglycerol O-acyltransferase 2 (EC:2.3.1.22)
- DGAT: symbol qual_DGAT; KEGG hsa:84649; KEGG hsa:8694; GeneID 84649; GeneID 8694; OMIM:606983; OMIM:604900; Ensembl ENSG00000062282; Ensembl ENSG00000185000. Original Kegg Entry Description for “DGAT2, DKFZp686A15125, GS1999FULL”: diacylglycerol O-acyltransferase 2 (EC:2.3.1.20) Description for “DGAT1, ARGP1, DGAT”: diacylglycerol O-acyltransferase 1 (EC:2.3.1.20)
- ACAT2: symbol qual_ACAT2; KEGG hsa:39; GeneID 39; OMIM:100678; Ensembl ENSG00000120437; UniProt Q9BWD1 ACAT2; hgnc HGNC:94; EC 2.3.1.9. Original Kegg Entry Description for “ACAT2”: acetyl-CoA acetyltransferase 2 (EC:2.3.1.9)
- Cholesterol ester: symbol qual_Cholesterol_ester; KEGG C02530; CHEBI:17002. Original Kegg Entry Cholesterol ester Formula: C28H45O2R
- Triglyceride: symbol qual_Triglyceride; KEGG C00422; CHEBI:17855. Original Kegg Entry Triglyceride All given names: Triacylglycerol Triglyceride Formula: C6H5O6R3
- MTTP: symbol qual_MTTP; KEGG hsa:4547; GeneID 4547; OMIM:157147; Ensembl ENSG00000138823; UniProt P55157 MTTP; hgnc HGNC:7467. Original Kegg Entry Description for “MTTP, ABL, MGC149819, MGC149820, MTP”: microsomal triglyceride transfer protein
- APOA4: symbol qual_APOA4; KEGG hsa:337; GeneID 337; OMIM:107690; Ensembl ENSG00000110244; hgnc HGNC:602. Original Kegg Entry Description for “APOA4, MGC142154, MGC142156”: apolipoprotein A-IV
- APOA1: symbol qual_APOA1; KEGG hsa:335; GeneID 335; OMIM:107680; Ensembl ENSG00000118137; UniProt P02647 APOA1; hgnc HGNC:600. Original Kegg Entry Description for “APOA1, MGC117399”: apolipoprotein A-I
- ABCA1: symbol qual_ABCA1; KEGG hsa:19; GeneID 19; OMIM:600046; Ensembl ENSG00000165029; UniProt O95477 ABCA1; UniProt B2RUU2; UniProt B7XCW9; hgnc HGNC:29. Original Kegg Entry Description for “ABCA1, ABC-1, ABC1, CERP, FLJ14958, HDLDT1, MGC164864, MGC165011, TGD”: ATP-binding cassette, sub-family A (ABC1), member 1
- Phospholipid: symbol qual_Phospholipid; KEGG C00865; CHEBI:16247. Original Kegg Entry Phospholipid Formula: C5H6O8PR3
- CLPS: symbol qual_CLPS; KEGG hsa:1208; GeneID 1208; OMIM:120105; Ensembl ENSG00000137392; UniProt P04118 CLPS; hgnc HGNC:2085. Original Kegg Entry Description for “CLPS”: colipase, pancreatic
- CoA: symbol qual_CoA; KEGG C00010; CHEBI:15346. Original Kegg Entry CoA-SH All given names: CoA Coenzyme A CoA-SH Formula: C21H36N7O16P3S
- Acyl-CoA: symbol qual_AcylCoA; KEGG C00040; CHEBI:17984. Original Kegg Entry Acyl coenzyme A All given names: Acyl-CoA Acyl coenzyme A Formula: C22H35N7O17P3SR
- Diglyceride: symbol qual_Diglyceride; KEGG C00165; CHEBI:18035. Original Kegg Entry Diglyceride All given names: Diacylglycerol Diglyceride Formula: C5H6O5R2
- Phosphatidate: symbol qual_Phosphatidate; KEGG C00416; CHEBI:16337. Original Kegg Entry 3-sn-Phosphatidate All given names: Phosphatidate Phosphatidic acid 1,2-Diacyl-sn-glycerol 3-phosphate 3-sn-Phosphatidate Formula: C5H7O8PR2
- PPAP2: symbol qual_PPAP2; KEGG hsa:8611; KEGG hsa:8612; KEGG hsa:8613; GeneID 8611; GeneID 8612; GeneID 8613; OMIM:607124; OMIM:607126. Original Kegg Entry Description for “PPAP2A, LLP1a, LPP1, PAP-2a, PAP2, PAP2a2, PAP2alpha2, PAPalpha1”: phosphatidic acid phosphatase type 2A (EC:3.1.3.4) Description for “PPAP2C, LPP2, PAP-2c, PAP2-g”: phosphatidic acid phosphatase type 2C (EC:3.1.3.4) Description for “PPAP2B, Dri42, LPP3, MGC15306, PAP2B, VCIP”: phosphatidic acid phosphatase type 2B (EC:3.1.3.4)
- Glycerolipid metabolism: symbol qual_Glycerolipid_metabolism; KEGG hsa00561; GO:0045017; GO:0046486; GO:0046503. Original Kegg Entry Glycerolipid metabolism - Homo sapiens (human)
- Cholesterol: symbol qual_Cholesterol_1; KEGG C00865; KEGG C00187; CHEBI:16247; CHEBI:16113. Original Kegg Entry Phospholipid Formula: C5H6O8PR3 Cholest-5-en-3beta-ol All given names: Cholesterol Cholest-5-en-3beta-ol Formula: C27H46O
- SLC27A4: symbol qual_SLC27A4; KEGG hsa:10999; GeneID 10999; OMIM:604194; Ensembl ENSG00000167114; UniProt Q6P1M0 SLC27A4; hgnc HGNC:10998; EC 6.2.1.-. Original Kegg Entry Description for “SLC27A4, ACSVL4, FATP4, IPS”: solute carrier family 27 (fatty acid transporter), member 4 (EC:6.2.1.-)
- SCARB1: symbol qual_SCARB1; KEGG hsa:949; GeneID 949; OMIM:601040; Ensembl ENSG00000073060; UniProt Q8WTV0 SCARB1; UniProt F8W8N0 SCARB1; hgnc HGNC:1664. Original Kegg Entry Description for “SCARB1, CD36L1, CLA-1, CLA1, HDLQTL6, MGC138242, SR-BI, SRB1”: scavenger receptor class B, member 1
- Fatty acid: symbol qual_Fatty_acid_1; KEGG C00162; KEGG C00187; CHEBI:35366; CHEBI:16113. Original Kegg Entry Fatty acid Formula: CHO2R Cholest-5-en-3beta-ol All given names: Cholesterol Cholest-5-en-3beta-ol Formula: C27H46O
- FABP2: symbol qual_FABP2; KEGG hsa:2169; GeneID 2169; OMIM:134640; Ensembl ENSG00000145384; UniProt P12104 FABP2; hgnc HGNC:3556. Original Kegg Entry Description for “FABP2, FABPI, I-FABP, MGC133132”: fatty acid binding protein 2, intestinal
- FABP1: symbol qual_FABP1; KEGG hsa:2168; GeneID 2168; OMIM:134650; Ensembl ENSG00000163586; UniProt P07148 FABP1; UniProt Q05CP7; UniProt Q6FGL7; hgnc HGNC:3555. Original Kegg Entry Description for “FABP1, FABPL, L-FABP”: fatty acid binding protein 1, liver
- GOT2: symbol qual_GOT2; KEGG hsa:2806; GeneID 2806; OMIM:138150; Ensembl ENSG00000125166; UniProt P00505 GOT2; hgnc HGNC:4433; EC 2.6.1.1. Original Kegg Entry Description for “GOT2, FLJ40994, KAT4, KATIV, mitAAT”: glutamic-oxaloacetic transaminase 2, mitochondrial (aspartate aminotransferase 2) (EC:2.6.1.1)

Logical rules
- PPAP2: 
   inputs: AGPAT (regulates)
- DGAT: 
   inputs: PPAP2 (regulates)
- DGAT: 
   inputs: MOGAT (regulates)
- Fatty acid (qual_Fatty_acid): 
   inputs: FABP2 (regulates)
- Fatty acid (qual_Fatty_acid): 
   inputs: FABP1 (regulates)